# purR regulon

Organism: Escherichia coli K-12 MG1655
Source: CoryneRegNet 7

Repressed targets (31):
Operon starting at b4006
  - purH (b4006), bifunctional AICAR transformylase/IMP cyclohydrolase: site ACGAAAACGTTTGCGC, experimental (RegulonDB)
  - purD (b4005), phosphoribosylamine--glycine ligase: experimental (RegulonDB)
- pyrC (b1062), dihydroorotase: site GCGGAAACGTTTTCCT, experimental (RegulonDB)
Operon starting at b0336
  - codB (b0336), cytosine transporter: site ACGAAAACGATTGCTT, experimental (RegulonDB)
  - codA (b0337), cytosine/isoguanine deaminase: experimental (RegulonDB)
Operon starting at b1132
  - purB (b1131), adenylosuccinate lyase: experimental (RegulonDB)
  - hflD (b1132), lysogenization regulator: site AGGTAACCGATTGCGT, experimental (RegulonDB)
Operon starting at b0032
  - carB (b0033), carbamoyl-phosphate synthetase large subunit: experimental (RegulonDB)
  - carA (b0032), carbamoyl-phosphate synthetase small subunit: site GCGCAAGCGTTTTCCA, experimental (RegulonDB)
Operon starting at b2938
  - speA (b2938), biosynthetic arginine decarboxylase: site GCGCAACCGGTTTCTT, experimental (RegulonDB)
  - speB (b2937), agmatinase: experimental (RegulonDB)
- glyA (b2551), serine hydroxymethyltransferase: site ACGCAAACGATTACCT, experimental (RegulonDB)
- purC (b2476), phosphoribosylaminoimidazole-succinocarboxamide synthase: site ACGCACACGTTTGCGT, experimental (RegulonDB)
Operon starting at b2905
  - gcvH (b2904), glycine cleavage system H protein: experimental (RegulonDB)
  - gcvT (b2905), aminomethyltransferase: site ACGCAATCGTTCTCTT, experimental (RegulonDB)
  - gcvP (b2903), glycine decarboxylase: experimental (RegulonDB)
- purA (b4177), adenylosuccinate synthetase: site AGGAAAACGATTGGCT and AAGCAAACGGTGATTT, experimental (RegulonDB)
Operon starting at b2508
  - guaA (b2507), GMP synthetase: experimental (RegulonDB)
  - guaB (b2508), inosine 5'-monophosphate dehydrogenase: site GCGTAACCGATTGCAT, experimental (RegulonDB)
Operon starting at b2499
  - purM (b2499), phosphoribosylformylglycinamide cyclo-ligase: site TCGCAAACGTTTGCTT, experimental (RegulonDB)
  - purN (b2500), phosphoribosylglycinamide formyltransferase 1: experimental (RegulonDB)
Operon starting at b2554
  - glnB (b2553), nitrogen regulatory protein PII-1: site TTGAAATCGTTTGCAT, experimental (RegulonDB)
Operon starting at b2313
  - ubiX (b2311), flavin prenyltransferase: experimental (RegulonDB)
  - cvpA (b2313), colicin V production protein: site AGAAAACGTTTGCGTA, experimental (RegulonDB)
  - purF (b2312), amidophosphoribosyltransferase: experimental (RegulonDB)
- purL (b2557), phosphoribosylformylglycinamide synthetase: site ACGAAACCGTTTGCGT, experimental (RegulonDB)
Operon starting at b1209
  - prs (b1207), ribose-phosphate diphosphokinase: site GCGAAAACGTTTTCTT, experimental (RegulonDB)
- pyrD (b0945), dihydroorotate dehydrogenase, type 2: site CGGAAAACGTTTGCGT, experimental (RegulonDB)
- purR (b1658), DNA-binding transcriptional repressor PurR: site AGGCAAACGTTTACCT and GAGCAAACGTTTCCAC, experimental (RegulonDB)
Operon starting at b0523
  - purE (b0523), N(5)-carboxyaminoimidazole ribonucleotide mutase: site AGGAAAACGGTTGCGT, experimental (RegulonDB)
  - purK (b0522), 5-(carboxyamino)imidazole ribonucleotide synthase: experimental (RegulonDB)

Regulator gene: b1658, DNA-binding transcriptional repressor PurR
